Organism: Roseovarius nubinhibens ISM
Source: RegPrecise 3
Regulator type: Transcription factor
Size: 6 genes in 2 operons
Method: comparative genomics reconstruction; positions are relative to the first gene's start codon

Regulated operons:
- xsc-pta-bisC-hybA-dmsC. Site: CTGGCTCTAT-(13)-CTGGCCCTAT at -81 (score 9.4). Genes: xsc (ISM_10690): Sulfoacetaldehyde acetyltransferase (EC 2.3.3.15); pta (ISM_10695): Phosphate acetyltransferase (EC 2.3.1.8); bisC (ISM_10700): molybdopterin oxidoreductase Fe4S4 protein; hybA (ISM_10705): 4Fe-4S ferredoxin, iron-sulfur binding; dmsC (ISM_10710): DMSO reductase anchor subunit (DmsC).
- ISM_09816. Site: CTGGTGTTAT-(13)-CTGGCCCTAT at -113 (score 9.1). Genes: ISM_09816: Taurine--pyruvate aminotransferase (EC 2.6.1.77).

Regulon: TauR regulon
Biological process: Taurine utilization
Effector: Taurine
Regulator family: GntR/MocR
Regulator locus tag: ISM_10755
Regulog: TauR - Rhodobacterales
